MIR181A2 (microRNA 181a-2)
Signalling relations curated in SPIKE. Organism: Homo sapiens.

- Member of: mir181 (family)
- Downstream: MIR181A2 inhibits (-) CDKN1B by translational regulation [Wan 2011, PMID 21741842] [Cuesta 2009, PMID 19273599] [Fornari 2008, PMID 18521080]